Candidate Homo sapiens genes, from OCR of the figure and alias matching: PRKDC, ANGPTL4, AKT1, MTOR, RPL5, RPL21

Caption: Schematic diagram of prediction of angiopoietin-like protein 4 (ANGPTL4)-related signaling proteins and pathways in cholangiocarcinoma (CCA). The major signaling actor ANGPTL4 interacts with putative signaling proteins DNA-dependent protein kinase catalytic subunit (PRKDC) and 60S ribosomal protein L21 (RPL21) via predicted molecules AKT serine/threonine kinase 1 (AKT1), mechanistic target of rapamycin kinase (MTOR), and ribosomal protein L5 (RPL5), and is involved in CCA cells proliferation by the non-homologous end-joining (NHEJ) pathway and ribosome signaling pathway. Previous studies showed that transforming growth factor β (TGF-β) (32) and hypoxia-inducible factor-1α (HIF-1α) (11) induced ANGPTL4 expression. Curcumin inhibited ANGPTL4 expression in anoikis-resistant CCA cells (18). MK-2206 (AKT inhibitor) (33) and celecoxib (cyclooxygenase-2 inhibitor) (34, 35) inhibited CCA cell proliferation by inhibiting AKT1 protein.
Paper: Prediction of Angiopoietin-like Protein 4-related Signaling Pathways in Cholangiocarcinoma Cells. TIN MAY AUNG, et al. Cancer Genomics Proteomics. 2022 Jul-Aug;19(4):490-502. PMC9247875, F6
Pathway figure: Prediction of Angiopoietin-like Protein 4-related Signaling Pathways in Cholangiocarcinoma Cells
